Published model iRS1563: Pyruvate metabolism
Organism: Zea mays
19 reactions and 36 genes.
The model file names no subsystems; reactions are grouped by the subsystem or pathway that their identifiers have in BiGG, VMH, KEGG or MetaCyc, so a group may be only a fragment of its pathway.

reaction | equation | compartment | EC | gene rule | PMID
pyruvaldehyde:NAD+ oxidoreductase; 2-oxopropanal:NAD+ oxidoreductase | H2O + NAD+ + Methylglyoxal => NADH + Pyruvate + H+ | cytoplasm | - | - | -
Pyruvate:oxygen 2-oxidoreductase (phosphorylating) | Oxygen + Orthophosphate + Pyruvate + H+ => CO2 + H2O2 + Acetyl phosphate | cytoplasm | - | LOC100279807 | -
diphosphate:acetate phosphotransferase | Orthophosphate + Acetyl phosphate => Diphosphate + Acetate | cytoplasm | - | LOC100274333 | -
(S)-malate:NAD+ oxidoreductase (decarboxylating) | NAD+ + (S)-Malate => NADH + CO2 + Pyruvate | cytoplasm | - | LOC100285548 or LOC100285548 or LOC100285548 or LOC100192478 | -
(S)-Malate:NADP+ oxidoreductase(oxaloacetate-decarboxylating) | NADP+ + (S)-Malate => NADPH + CO2 + Pyruvate | cytoplasm | - | - | -
2-Hydroxyethylenedicarboxylate carboxy-lyase (pyruvate-forming) | 2 H+ + 2-Hydroxyethylenedicarboxylate => CO2 + Pyruvate | cytoplasm | - | LOC103648617 or LOC100283790 | -
acetyl adenylate:CoA acetyltransferase | CoA + Acetyl adenylate <=> AMP + Acetyl-CoA + H+ | cytoplasm | - | LOC100217180 or GRMZM2G067453 | -
ATP:acetate adenylyltransferase | ATP + Acetate <=> Diphosphate + Acetyl adenylate | mitochondrion | - | NP_001152396 | -
acetyl adenylate:CoA acetyltransferase | CoA + Acetyl adenylate <=> AMP + Acetyl-CoA + H+ | mitochondrion | - | LOC103638831 and LOC103638831 and LOC100272962 and LOC541808 and GRMZM2G544441 and AC233870.1_FG001 and LOC100193064 and LOC100282666 and LOC100191189 and LOC100283820 and LOC100216757 and LOC100191199 and LOC100191902 and LOC100273101 and LOC100272765 and LOC100282302 and LOC100384804 and LOC100272833 and LOC100383776 | -
acetaldehyde:acceptor oxidoreductase | H2O + Hydrogen-acceptor + Acetaldehyde => Hydrogen-donor + Acetate | cytoplasm | - | LOC100273486 | -
(S)-Malate:NADP+ oxidoreductase | NADPH + Oxaloacetate + H+ => NADP+ + (S)-Malate | plastid | - | LOC103649667 | -
(S)-malate:NAD+ oxidoreductase (decarboxylating) | NAD+ + (S)-Malate => NADH + CO2 + Pyruvate | plastid | - | LOC542686 | -
ATP:pyruvate,phosphate phosphotransferase | ATP + Orthophosphate + Pyruvate => Diphosphate + AMP + Phosphoenolpyruvate + 2 H+ | plastid | - | - | -
(S)-Malate:NADP+ oxidoreductase(oxaloacetate-decarboxylating) | NADP+ + (S)-Malate => NADPH + CO2 + Pyruvate | plastid | - | LOC103648617 or LOC100283790 | -
phosphate:oxaloacetate carboxy-lyase (adding phosphate;phosphoenolpyruvate-forming); Orthophosphate:oxaloacetate carboxyl-lyase (phosphorylating) | H2O + CO2 + Phosphoenolpyruvate <=> Orthophosphate + Oxaloacetate | cytoplasm | - | LOC101202696 | -
acetyl-CoA:glyoxylate C-acetyltransferase (thioester-hydrolysing, carboxymethyl-forming); L-Malate glyoxylate-lyase (CoA-acetylating) | H2O + Acetyl-CoA + Glyoxylate <=> CoA + (S)-Malate | peroxisome | - | LOC100501566 | -
(S)-lactaldehyde:NAD+ oxidoreductase | NADH + 2 H+ + (S)-Lactate => H2O + NAD+ + (S)-Lactaldehyde | cytoplasm | - | LOC103625850 | -
(S)-Lactaldehyde:NADP+ oxidoreductase | NADPH + H+ + Methylglyoxal => NADP+ + (S)-Lactaldehyde | cytoplasm | - | LOC100283590 or LOC100191192 | -
NTP:pyruvate O2-phosphotransferase | Phosphoenolpyruvate + NDP => Pyruvate + Nucleoside triphosphate | cytoplasm | - | LOC100384514 | -

Genes: LOC100279807, LOC100285548, LOC100192478, LOC542686, LOC103648617, LOC100283790, LOC100217180, GRMZM2G067453, LOC103638831, LOC100272962, LOC541808, GRMZM2G544441, AC233870.1_FG001, LOC100193064, LOC100282666, LOC100191189, LOC100283820, LOC100216757, LOC100191199, LOC100191902, LOC100273101, LOC100272765, LOC100282302, LOC100384804, LOC100272833, LOC100383776, NP_001152396, LOC100274333, LOC100273486, LOC103649667, LOC101202696, LOC100501566, LOC103625850, LOC100283590, LOC100191192, LOC100384514